mixed acid fermentation (MetaCyc pathway)

17 reactions in ModelSEED biochemistry, ordered through shared intermediates.

1. ATP + Acetate <=> ADP + Acetylphosphate
  ATP:acetate phosphotransferase, rxn00225; EC 2.7.2.1, 2.7.2.15; dG'0 3.2 +/- 0.4 kcal/mol (openTECR)
2. Phosphate + Acetyl-CoA <=> CoA + Acetylphosphate
  acetyl-CoA:phosphate acetyltransferase, rxn00173; EC 2.3.1.8; dG'0 2.9 +/- 0.2 kcal/mol (openTECR)
3. NAD + L-Malate <=> NADH + Oxaloacetate + H+
  (S)-malate:NAD+ oxidoreductase, rxn00248; EC 1.1.1.299, 1.1.1.37; dG'0 5.6 +/- 1.1 kcal/mol (openTECR)
4. CoA + H+ + Citrate <=> H2O + Acetyl-CoA + Oxaloacetate
  acetyl-CoA:oxaloacetate C-acetyltransferase (thioester-hydrolysing), rxn00256; EC 2.3.3.1, 2.3.3.16, 2.3.3.3, 4.1.3.7; dG'0 8.6 +/- 0.5 kcal/mol (openTECR)
5. Acetyl-CoA + Formate <=> CoA + Pyruvate
  Acetyl-CoA:formate C-acetyltransferase, rxn00157; EC 2.3.1.54; dG'0 4.0 +/- 0.0 kcal/mol (openTECR)
6. ATP + Pyruvate <=> ADP + Phosphoenolpyruvate + H+
  ATP:pyruvate 2-O-phosphotransferase, rxn00148; EC 2.7.1.40; dG'0 4.7 +/- 1.1 kcal/mol (openTECR)
7. Phosphoenolpyruvate + H2CO3 => Phosphate + Oxaloacetate
  phosphate:oxaloacetate carboxy-lyase (phosphorylating), rxn20508; EC 4.1.1.31; dG'0 -8.3 +/- 1.5 kcal/mol (dGPredictor)
8. NAD + D-Lactate <=> NADH + Pyruvate + H+
  (R)-Lactate:NAD+ oxidoreductase, rxn00500; EC 1.1.1.28; dG'0 5.0 +/- 2.3 kcal/mol (openTECR)
9. NAD + Ethanol <=> NADH + H+ + Acetaldehyde
  ethanol:NAD+ oxidoreductase, rxn00543; EC 1.1.1.1, 1.1.1.71; dG'0 4.6 +/- 2.1 kcal/mol (openTECR)
10. NAD + CoA + Acetaldehyde <=> NADH + Acetyl-CoA + H+
  acetaldehyde:NAD+ oxidoreductase (CoA-acetylating), rxn00171; EC 1.2.1.10; dG'0 -4.9 +/- 0.6 kcal/mol (openTECR)
11. L-Malate <=> H2O + Fumarate
  (S)-malate hydro-lyase (fumarate-forming), rxn00799; EC 4.2.1.2; dG'0 0.9 +/- 0.1 kcal/mol (openTECR)
12. Fumarate + Menaquinols <=> Succinate + Menaquinones
  FRD, rxn20745; EC 1.3.5.4
13. Citrate <=> H2O + cis-Aconitate
  citrate hydro-lyase (cis-aconitate-forming), rxn00974; EC 4.2.1.3, 4.2.1.4; dG'0 1.8 +/- 0.1 kcal/mol (openTECR)
14. D-threo-Isocitric acid <=> H2O + cis-Aconitate
  isocitrate hydro-lyase (cis-aconitate-forming), rxn15280; EC 4.2.1.3; dG'0 0.4 +/- 0.1 kcal/mol (openTECR)
15. Formate + H+ <=> CO2 + H2
  FHLMULTI-RXN.c, rxn08518; dG'0 5.3 +/- 1.0 kcal/mol (Group contribution)
16. NADP + D-threo-Isocitric acid <=> NADPH + CO2 + 2-Oxoglutarate
  Isocitrate:NADP+ oxidoreductase (decarboxylating), rxn15022; EC 1.1.1.42
17. ADP + H+ => ATP + Pyruvate
  unnamed reaction, rxn47178; dG'0 -293.0 +/- 1.5 kcal/mol (dGPredictor)

Classes: Pyruvate Fermentation to Ehanol; Fermentation of Pyruvate; Fermentation to Short-Chain Fatty Acids; Fermentation to Alcohols; ; Generation of Precursor Metabolite and Energy

Contains: acetaldehyde biosynthesis I; acetate and ATP formation from acetyl-CoA I; ethanol degradation I; pyruvate fermentation to acetate IV; pyruvate fermentation to ethanol I